RAE1 (Homo sapiens): relations recorded in Comparative Toxicogenomics Database
This database curates links between chemicals and genes. Its gene-to-gene pairs are inferred by rule, often only because both genes are linked to the same chemical, so the cited papers may not show a direct effect.

RAE1 has its expression controlled by FGF2 [PMID 37664457].
RAE1 has its state changed by AQP7 [PMID 11972053, 32406909]; AQP9 [PMID 11972053, 19341753, 32406909]; AS3MT [PMID 28537708, 32406909]; CTSL [PMID 23968587, 32406909]; GSTO1 [PMID 16930657, 32406909]; OGA; PNP [PMID 12928150, 19248796, 32406909]; SLCO1B1 [PMID 16479312, 32406909].
RAE1 is affected by 2,2',4,4'-Tetrabromodiphenyl ether [PMID 31675489]; 2,4-dibromophenyl 2,4,6-tribromophenyl ether [PMID 31675489]; 2-methylcholine [PMID 21179406]; CGP 52608 [PMID 28238834]; N(alpha)-methyl-L-tryptophan [PMID 31054353]; Resveratrol [PMID 23557933]; aristolochic acid A [PMID 33212167]; arsenite(3-) [PMID 32406909]; bisphenol A [PMID 31675489]; copper(II) sulfate [PMID 19549813]; coumestrol [PMID 19167446]; deoxynivalenol [PMID 31863870, 35307453]; doxorubicin [PMID 29803840]; enzyme inhibitor [PMID 23301498]; ivermectin [PMID 32959892]; methotrexate [PMID 24449571]; methyl methanesulfonate [PMID 23649840]; ozone [PMID 35430440]; rotenone [PMID 33512557]; urethane [PMID 28818685]; valproic acid [PMID 17292431, 25979313].
RAE1 is in a complex with G3BP1; RORA.